CPEB2
Organism: Homo sapiens
Identifier: Q7Z5Q1
Protein name: Cytoplasmic polyadenylation element-binding protein 2

Regulation collected from pathway and interaction resources:
1. hsa-miR-210-3p targets the mRNA of CPEB2 [miRTarBase; PMID 19826008, 31616934]
2. hsa-miR-26a-5p targets the mRNA of CPEB2 [miRTarBase; PMID 20660482]
3. hsa-miR-92a-3p targets the mRNA of CPEB2 [miRTarBase; PMID 20660482]

Intercellular roles and location: intracellular